A KEGG ortholog group

[Functional classification]
KEGG Orthology (KO) > Brite Hierarchies > Protein families: genetic information processing > Ubiquitin system
Ubiquitin system > Ubiquitin ligases (E3) > UBL E3 ligases

The ortholog described above: DCN1-like protein 3
KEGG ortholog K17823
Symbol: DCUN1D3

[Genes in model organisms]
Homo sapiens (human): DCUN1D3
Mus musculus (house mouse): Dcun1d3
Drosophila melanogaster (fruit fly): SCCRO3
Rattus norvegicus (rat): Dcun1d3
Danio rerio (zebrafish): dcun1d3

[Cross-references]
GO: 0031624 0097602

[References]
Monda JK et al. Structural conservation of distinctive N-terminal acetylation-dependent interactions across a family of mammalian NEDD8 ligation enzymes. Structure 21:42-53 (2013) doi:10.1016/j.str.2012.10.013
